Pathway figure: Lipid Droplets, the Central Hub Integrating Cell Metabolism and the Immune System
Paper: Lipid Droplets, the Central Hub Integrating Cell Metabolism and the Immune System. Wei Zhang, et al. Front Physiol. 2021;12:746749. PMC8678573, F3
Candidate Homo sapiens genes, from OCR of the figure and alias matching: SNAP23, FYN, SYK, PC

Caption: IgE cross-linking mediated activation of mast cells leads to degranulation and release of large amounts of bioactive lipids, including prostaglandin D2 and leukotriene (LT). After FcεRI is cross-linked with each other, the phosphorylation of ITAM activates Fyn and Syk, which in turn mediates activation of PKC through the PI-PLCγ signaling chain, resulting in increased intracellular calcium concentration and phosphorylation of the intracytoplasmic myosin light chain, leading to degranulation and release of bioactive mediators. Phosphorylation of ITAM activates the mitogen-activated protein (MAK) kinase signaling pathway, causing the breakdown of phospholipid choline (PC) in the presence of phospholipase A2 to produce arachidonic acid (AA), which is then combined into PGD2 and LT, respectively, via the cyclocythase and lipoxygenase pathways. Activation of MAPK also increases the transcription of several nuclear transcription factors, such as NF-κB and AP1. After FcεRI is cross-linked, LDs are not only the source of calcium ions in mast cells but also the sinks of calcium ions, acting as the source and absorber of calcium ions, thereby affecting the corresponding signal pathways. The LDs-associated proteins Perilipin 5 and SNAP23 play crucial roles in the physical and metabolic connections between LDs and mitochondria. The synthesis of LDs is mainly carried out in the endoplasmic reticulum, accompanied by the synthesis of TAG, PC, and PE with FA as the substrate under the action of various enzymes.
